A KEGG ortholog group

## Functional classification
* KEGG Orthology (KO) > Not Included in Pathway or Brite > Poorly characterized > Function unknown

This ortholog is uncharacterized protein.
KEGG ortholog K09799

## Genes in model organisms
* Mycobacterium tuberculosis H37Rv: Rv3629c

## Cross-references
* COG: COG2899
